# WANG_DURING-PG&PTG_UP

Organism: Arabidopsis thaliana
Source: PlantGSEA

Transcriptionally up-regulated genes of the CaM/CML, CHX, and Hsp families during PG and PTG. (Table S7 PubmedID:18775970)

Genes (23):
ATHSP22.0, AGD11, AT2G29500, HSP18.2, AT3G10300, HSP90.1, Hsp81.4, AT2G20560, HSP81-2, AT1G54050, AT3G14200, Hsp70b, AT1G59860, HSP17.6II, AT1G76640, HSP17.6A, J3, HSP17.4, HSP101, ATERDJ3A, AT1G53540, HSP70, AT3G25600

Collection: Literature
